MNXR146120: Phosphoribosyl-ATP diphosphatase, chloroplast

Reaction: diphosphate + H(+) + 1-(5-Phosphoribosyl)-AMP = 1-(5-Phosphoribosyl)-ATP + H2O
Mass and charge balanced.
EC numbers: 3.6.1.31 (phosphoribosyl-ATP diphosphatase)

The same reaction in each source database:
- BiGG PRADPh (Phosphoribosyl-ATP diphosphatase, chloroplast): 4 H+ + Diphosphate + 1-(5-Phosphoribosyl)-AMP = H2O H2O + 1-(5-Phosphoribosyl)-ATP
- BiGG PRATPP (Phosphoribosyl-ATP pyrophosphatase): H+ + Diphosphate + 1-(5-Phosphoribosyl)-AMP = H2O H2O + 1-(5-Phosphoribosyl)-ATP
- BiGG PRATPP_1 (Phosphoribosyl-ATP pyrophosphatase): Diphosphate + 1-(5-Phosphoribosyl)-AMP = H2O H2O + 1-(5-Phosphoribosyl)-ATP
